Organism: Homo sapiens
Source: CORUM
Cell line: HEK-293 cells
Purification: coimmunoprecipitation
Reference: PMID 17461779

Subunits (5):
- RICTOR (RPTOR independent companion of MTOR complex 2): Rapamycin-insensitive companion of mTOR
- MAPKAP1 (MAPK associated protein 1): Target of rapamycin complex 2 subunit MAPKAP1
- MLST8 (MTOR associated protein MLST8): Target of rapamycin complex subunit LST8
- MTOR (mechanistic target of rapamycin kinase): Serine/threonine-protein kinase mTOR
- PRR5L (proline rich 5 like): Proline-rich protein 5-like

Complex: mTORC2 complex (PROTOR2)
Functions: protein phosphorylation; cytoskeleton organization; positive regulation of cell growth; TORC2 complex; TORC2 signaling; positive regulation of phosphatidylinositol 3-kinase/protein kinase B signal transduction
